TAZ1, Taz1p (Saccharomyces cerevisiae S288c)
============================================

Lipid-related gene in the LIPID MAPS Proteome Database (LMP007218). Gene ID 856262. UniProt Q06510.

Synonyms: -
Alternate names: Taz1p
EC Number: 2.3.1.23
Biophysicochemical Properties: Kinetic parameters: KM=7 uM for lysophosphatidylcholine;
Catalytic Activity: Acyl-CoA + 1-acyl-sn-glycero-3-phosphocholine = CoA + 1,2-diacyl-sn-glycero-3-phosphocholine.
Enzyme Regulation: Inhibited by zinc and o-phenanthroline. {ECO:0000269 PubMed:9930410}.
Function: Acyltransferase which mediates the conversion of 1-acyl- sn-glycero-3-phosphocholine (LPC) into phosphatidylcholine (PC). Displays a broad LPC fatty acyl chain substrate specificity utilizing LPC molecules ranging in length from C-10 to C-20. Does not utilize other lysolipids than LPC as acceptor. Also shows acyl-CoA-independent acyltransferase activity. Required for normal phospholipid content of mitochondrial membranes. Involved in the remodeling of the acyl groups of cardiolipin in the mitochondrial inner membrane, which affects the assembly and stability of respiratory chain complex IV and its supercomplex forms. {ECO:0000269 PubMed:14651618, ECO:0000269 PubMed:15588229, ECO:0000269 PubMed:16135531}.
Similarity: Belongs to the taffazin family. {ECO:0000305}.
Subcellular Location: Mitochondrion outer membrane {ECO:0000305}; Single-pass membrane protein {ECO:0000305}; Intermembrane side {ECO:0000305}.
KEGG pathways: Glycerophospholipid metabolism
BioCyc pathways: phospholipid remodeling (phosphatidylcholine); triacylglycerol biosynthesis
Reactome pathways: Glycerophospholipid biosynthesis
GO function: 1-acylglycerophosphocholine O-acyltransferase activity (IMP)
GO process: cardiolipin acyl-chain remodeling (IMP); cardiolipin metabolic process (IMP); inner mitochondrial membrane organization (IMP); mitochondrial ATP synthesis coupled electron transport (IMP); phospholipid biosynthetic process (IMP); protein complex assembly (IMP)
GO component: integral component of mitochondrial outer membrane (IDA); mitochondrial inner membrane (IDA); mitochondrial intermembrane space (TAS); mitochondrial outer membrane (IDA); mitochondrion (IDA)
Domains: Phospholipid/glycerol acyltransferase; Tafazzin